H2AC4
Organism: Homo sapiens
Identifier: P04908
Protein name: Histone H2A type 1-B/E

Regulation collected from pathway and interaction resources:
1. DZIP3 (E3 ubiquitin-protein ligase DZIP3) activates H2AC4 [SIGNOR; PMID 18206970]
2. KDM4C (Lysine-specific demethylase 4C) inhibits H2AC4 [SIGNOR; PMID 29207681]
3. SLBP (Histone RNA hairpin-binding protein) activates H2AC4 [SIGNOR; PMID 19155325]
4. AR (Androgen receptor) regulates transcription of H2AC4 [HTRIdb; PMID 20610535]
5. E2F4 (Transcription factor E2F4) induces transcription of H2AC4 [HTRI, HTRIdb, PAZAR, DoRothEA confidence D; PMID 11799066]
6. FOXP3 (Forkhead box protein P3) regulates transcription of H2AC4 [HTRIdb; PMID 20554955]
7. RBL1 (Retinoblastoma-like protein 1) represses transcription of H2AC4 [TRRUST; PMID 8628255]
8. Monoubiquitination at Lys119 by DZIP3 [SIGNOR; PMID 18206970]
9. Binding partners, no direction known: BAP1 [BioGRID, HINT; PMID 30349006, 36754982, 37556531, 26416890, 35637285, 36991118]; BARD1 [BioGRID, HINT; PMID 34321663, 33589814, 34321665]; BMI1 [HINT, InnateDB; PMID 27832544, 29386386, 33589814, 34316702, 24457600]; BRCA1 [BioGRID, HINT; PMID 25131202, 25355358, 29367421, 32092106, 33589814, 34321665]; H2BC11 [DIP, HINT, IntAct; PMID 20498094, 21636898, 21743476, 21812398, 24251097, 25408271, 26446621, 26573481, 26607036, 26694698, 26779285, 26837048, 27016736, 27181506, 27358293, 27419055, 28139742, 28374988, 28408607, 28534629, 29146919, 29269420, 29643506, 30053102, 30287617, 30392928, 30718488, 30733384, 31127102, 31142837, 31478581, 31588924, 31711756, 31722422, 31848352, 32327602, 32912999, 32958761, 33051594, 33141820, 33238161, 33463726, 33574035, 33580188, 33590100, 33961781, 34321665, 34354236, 34919819, 35754730, 35981082, 36435862, 36714865, 36801613, 37058572, 37120012, 37407816, 37460559, 37718728, 37757444, 37981206, 38191828, 38242129, 38509361]; H4C6 [HINT, IntAct; PMID 15951514, 20498094, 21636898, 21743476, 21812398, 24251097, 24699735, 25408271, 26188507, 26446621, 26573481, 26607036, 26694698, 26779285, 26837048, 27016736, 27358293, 27419055, 28139742, 28374988, 28408607, 28534629, 29146919, 29269420, 29643506, 30053102, 30287617, 30392928, 30718488, 30733384, 31127102, 31142837, 31478581, 31588924, 31711756, 31722422, 31848352, 31886770, 32327602, 32350470, 32374876, 32912999, 32958761, 33051594, 33141820, 33238161, 33432055, 33463726, 33574035, 33580188, 33590100, 33961781, 34321665, 34354236, 34919819, 35581345, 35739357, 35754730, 35981082, 36104563, 36435862, 36714865, 37120012, 37407816, 37460559, 37633270, 37718728, 37757444, 37981206, 38052811, 38177667, 38191828, 38242129, 38495982, 38509361, 38598631, 30021884]; KAT2B [BioGRID, HINT; PMID 12813456, 10891493, 11830591]; NAP1L4 [HINT, HPRD; PMID 33961781, 9325046]; PRMT5 [HINT, SPIKE; PMID 30082494, 35046516, 35149174, 15670829]; RNF168 [BioGRID, HINT; PMID 31376412, 27153538, 31501315, 33022275, 33710666, 36331508, 38242129]; USP16 [BioGRID, HINT; PMID 36197973, 24013421]

Intercellular roles and location: ecm, intracellular